# The TMEM70 (TMEM70) Family (TC 8.A.96)

Transporter Classification Database family. Class 8: Accessory Factors Involved in Transport; subclass 8.A: Auxiliary transport proteins.

The TMEM70 (TMEM70) Family Patients with nuclear genetic defects of mitochondrial ATP synthase are characterized by early onset, lactic acidosis, 3-methylglutaconic aciduria, hypertrophic cardiomyopathy and encephalopathy, and most cases have a fatal outcome. Patient tissues show isolated defects of the ATP synthase complex, and its content decreases to ~ 30% of normal due to altered enzyme biosynthesis and assembly. A mutations in the TMEM70 gene encoding a 30kD mitochondrial protein is the cause of the disease. An altered synthesis of this factor in ATP synthase biogenesis was found in most of the known patients with decreased ATP synthase content (Houstek et al. 2009). TMEM70 is specific to higher eukaryotes. Upregluation of respiratory complexes III and IV results from these mutations in TMEM70 (Havlíčková Karbanová et al. 2012). Mitochondrial diseases with cardiomyopathies such as the ones caused by TMEM70 mutations have been reviewed (El-Hattab and Scaglia 2016). TMEM70 downregulation promotes the Warburg effect, which directs tumor progression, hepatocarcinogenesis, in rats (Mizukami et al. 2017). TMEM70 facilitates biogenesis of mammalian ATP synthase by promoting subunit c incorporation into the rotor structure of the enzyme, and TMEM70 absence causes severe ATP-synthase deficiency and leads to a neonatal mitochondrial encephalocardiomyopathy in humans (Kovalčíková et al. 2019). The role of TMEM70 is thus to increase the low efficacy of spontaneous assembly of the subunit c oligomer, the rate-limiting step in ATP-synthase biogenesis. Thus, TMEM70 forms oligomeric scaffolds within mitochondrial cristae, promoting in situ assembly of mammalian ATP synthase proton channels (Bahri et al. 2020). TMEM70 and TMEM242 help to assemble the rotor ring of human ATP synthase and interact with assembly factors for complex I (Carroll et al. 2021).